# 3,5-Dibromo-4-hydroxybenzoate <=> 2,6-Dibromophenol
KEGG reaction R07783

Equation
3,5-Dibromo-4-hydroxybenzoate <=> 2,6-Dibromophenol

Compounds
* 3,5-Dibromo-4-hydroxybenzoate (C03925, C7H4Br2O3)
* 2,6-Dibromophenol (C16247, C6H4Br2O)

Substrate-product pairs
* 3,5-Dibromo-4-hydroxybenzoate / 2,6-Dibromophenol (RC00391)

Pathways
* Fluorobenzoate degradation (map00364)
* Microbial metabolism in diverse environments (map01120)

Comment
* unclear reaction
